Reaction: Benzoyl-CoA + Benzyl alcohol <-> Coenzyme A + Benzyl benzoate (SABIO-RK)
KEGG Reaction: R09528
MetaNetX Reaction: MNXR112947
Rhea Reaction: 30414 30413 30412 30411
MetaCyc Reaction: RXN-6724

Clarkia breweri: benzyl alcohol O-benzoyltransferase (EC 2.3.1.196), Q8GT21. Source: Characterization of an acyltransferase capable of synthesizing benzylbenzoate and other volatile esters in flowers and damaged leaves of Clarkia breweri (PMID 12226525).
  - Benzyl alcohol + Benzoyl-CoA => Coenzyme A + Benzyl benzoate; tissue flower; rate law Michaelis-Menten; recombinant; pH 7.7, 22 °C; kcat 4 s^-1, Km(Benzyl alcohol) 4.68e-05 M, kcat/Km(Benzyl alcohol) 8.52e+10 M^-1 s^-1
  - Benzyl alcohol + Benzoyl-CoA => Coenzyme A + Benzyl benzoate; tissue flower; rate law Michaelis-Menten; recombinant; pH 7.7, 22 °C; Km(Benzoyl-CoA) 2.05e-05 M, kcat 2.5 s^-1, kcat/Km(Benzoyl-CoA) 1.24e+11 M^-1 s^-1
Nicotiana tabacum: benzyl alcohol O-benzoyltransferase (EC 2.3.1.196), HSR201 (Q8GT20). Source: Characterization of an acyltransferase capable of synthesizing benzylbenzoate and other volatile esters in flowers and damaged leaves of Clarkia breweri (PMID 12226525).
  - Benzoyl-CoA + Benzyl alcohol => Coenzyme A + Benzyl benzoate; tissue leaf; rate law Michaelis-Menten; recombinant; pH 7.7, 22 °C; Km(Benzyl alcohol) 1.9e-05 M
  - Benzyl alcohol + Benzoyl-CoA => Coenzyme A + Benzyl benzoate; tissue leaf; rate law Michaelis-Menten; recombinant; pH 7.7, 22 °C; Km(Benzoyl-CoA) 3.5e-05 M
Vitis labrusca: benzyl alcohol O-benzoyltransferase (EC 2.3.1.196), AMAT (Q3ZPN4). Source: The biosynthesis and regulation of biosynthesis of Concord grape fruit esters, including 'foxy' methylanthranilate (PMID 16262710).
  - Benzyl alcohol + Benzoyl-CoA => Benzyl benzoate + Coenzyme A; tissue mesocarp; rate law Michaelis-Menten; recombinant; pH 7.5, 23 °C; kcat 0.045 s^-1, kcat/Km(Benzoyl-CoA) 2.85e+09 M^-1 s^-1, concentration(Benzyl alcohol) 0.001 M, Km(Benzoyl-CoA) 8.42e-06 M
  - Benzoyl-CoA + Benzyl alcohol => Benzyl benzoate + Coenzyme A; tissue mesocarp; rate law Michaelis-Menten; pH 7.5, 23 °C; kcat/Km(Benzoyl-CoA) 3.81e+09 M^-1 s^-1, concentration(Benzyl alcohol) 0.001 M, kcat 0.045 s^-1, Km(Benzoyl-CoA) 1.18e-05 M